MICALL1
Organism: Homo sapiens

Complexes listed under this subunit:
1. MICALL1-RAB13 complex: RAB13, MICALL1 [CORUM; PMID 21795389]